spermine and spermidine degradation I (MetaCyc pathway; reactions matched in BKMS-react)

1. spermine + O2 + H2O = spermidine + 3-aminopropanal + H2O2
   enzyme: N1-acetylpolyamine oxidase (EC 1.5.3.13) [Homo sapiens PAOX; Mus musculus Paox]; spermine oxidase (EC 1.5.3.16) [Homo sapiens SMOX; Mus musculus Smox; Arabidopsis thaliana PAO1, PAO4]; non-specific polyamine oxidase (EC 1.5.3.17) [Saccharomyces cerevisiae S288C FMS1; Arabidopsis thaliana PAO1, PAO3]
   note: natural substrates
   ids: KEGG R09076; MetaCyc RXN-9015; SABIO-RK 7728; BRENDA BR48997
2. acetyl-CoA + spermine = CoA + N1-acetylspermine
   enzyme: diamine N-acetyltransferase (EC 2.3.1.57) [Homo sapiens KAT2B, SAT1, SAT2; Mus musculus Kat2b, Sat1, Sat2; Escherichia coli K-12 speG; Bacillus subtilis subsp. subtilis str. 168 bltD, paiA]
   note: natural substrates
   ids: MetaCyc RXN-9939; SABIO-RK 7729; BRENDA BS321086
3. acetyl-CoA + spermidine = CoA + N1-acetylspermidine
   enzyme: diamine N-acetyltransferase (EC 2.3.1.57) [Homo sapiens KAT2B, SAT1, SAT2; Mus musculus Kat2b, Sat1, Sat2; Escherichia coli K-12 speG; Bacillus subtilis subsp. subtilis str. 168 bltD, paiA]
   note: this is a specific instance of the general EC 2.3.1.57; natural substrates
   ids: MetaCyc SPERMACTRAN-RXN; SABIO-RK 7731; BRENDA BS321083
4. N1-acetylspermine + O2 + H2O = spermidine + 3-acetamidopropanal + H2O2
   enzyme: N1-acetylpolyamine oxidase (EC 1.5.3.13) [Homo sapiens PAOX; Mus musculus Paox]; spermine oxidase (EC 1.5.3.16) [Homo sapiens SMOX; Mus musculus Smox; Arabidopsis thaliana PAO1, PAO4]; non-specific polyamine oxidase (EC 1.5.3.17) [Saccharomyces cerevisiae S288C FMS1; Arabidopsis thaliana PAO1, PAO3]
   note: natural substrates
   ids: KEGG R03899; MetaCyc RXN-12090,RXN-9940; SABIO-RK 13417; BRENDA BR49071
5. N1-acetylspermidine + O2 + H2O = putrescine + 3-acetamidopropanal + H2O2
   enzyme: N1-acetylpolyamine oxidase (EC 1.5.3.13) [Homo sapiens PAOX; Mus musculus Paox]; non-specific polyamine oxidase (EC 1.5.3.17) [Saccharomyces cerevisiae S288C FMS1; Arabidopsis thaliana PAO1, PAO3]
   note: A flavoprotein (FAD). The non-specific polyamine oxidases may differ from each other considerably. The enzyme from Saccharomyces cerevisiae shows a rather broad specificity and also oxidizes N8-acetylspermidine |CITS: [12670477]|. The enzyme from Ascaris suum shows high activity with spermine and spermidine, but also oxidizes norspermine |CITS: [1567380]|. The enzyme from Arabidopsis thaliana shows high activity with spermidine, but also oxidizes other polyamines |CITS: [18583528]|. The specific polyamine oxidases are classified as EC 1.5.3.13 (N1-acetylpolyamine oxidase), EC 1.5.3.14 (polyamine oxidase (propane-1,3-diamine-forming)), EC 1.5.3.15 (N8-acetylspermidine oxidase (propane-1,3-diamine-forming)) and EC 1.5.3.16 (spermine oxidase).; natural substrates
   ids: KEGG R09074; MetaCyc RXN-12091; SABIO-RK 13416; BRENDA BR49072
Gene names in square brackets are Swiss-Prot proteins with that EC number.